beta-soluble NSF attachment protein
KEGG ortholog K26120
Symbol: NAPB, SNAPB

Diseases
* Early infantile epileptic encephalopathy (H00606)

Functional classification
* KEGG Orthology (KO) > Brite Hierarchies > Protein families: genetic information processing > Membrane trafficking
* Membrane trafficking > SNARE > SNARE associated proteins > Others

Genes in model organisms
* Homo sapiens (human): NAPB
* Mus musculus (house mouse): Napb
* Rattus norvegicus (rat): Napb
* Danio rerio (zebrafish): napba, napbb

Cross-references
* GO: 0005483

References
* Whiteheart SW et al. SNAP family of NSF attachment proteins includes a brain-specific isoform. Nature 362:353-5 (1993) PMID:8455721
